(5S,6R)-dihydroxy-(7E,9E,11Z,14Z)-eicosatetraenoate (cpd37727) in ModelSEED biochemistry

formula C20H31O4, charge -1; SMILES CCCCC/C=C\C/C=C\C=C\C=C\[C@@H](O)[C@@H](O)CCCC(=O)[O-]; InChIKey UVZBUUTTYHTDRR-NSEFZGNTSA-M

Synonyms: (5S,6R)-diHETE; (5S,6R)-DiHETE(1-); (5S,6R)-dihydroxy-(7E,9E,11Z,14Z)-icosatetraenoate; (5S,6R,7E,9E,11Z,14Z)-5,6-dihydroxyeicosatetraenoate; (5S,6R,7E,9E,11Z,14Z)-5,6-dihydroxyicosa-7,9,11,14-tetraenoate; (5S,6R,7E,9E,11Z,14Z)-5,6-dihydroxyicosatetraenoate; 5(S),6(R)-diHETE(1-)

MetaCyc CPD-24610; ChEBI 137542

Formed in:
- H2O + LTA4 <=> (5S,6R)-dihydroxy-(7E,9E,11Z,14Z)-eicosatetraenoate (rxn60671)
Consumed in:
- O2 + (5S,6R)-dihydroxy-(7E,9E,11Z,14Z)-eicosatetraenoate => (5S,6R)-dihydroxy-(15S)-hydroperoxy-(7E,9E,11Z,13E)-eicosatetraenoate (rxn53541)